Ligand: Met+Plxnb1
Organism: Mus musculus

Receptors in cell-cell communication lists:
Sema4d (Semaphorin-4D): listed by Baccin 2020; membrane ligand; curators' verdict: correct; PMID 22189792